Pathway figure: Circular RNA circTNPO3 Regulates Paclitaxel Resistance of Ovarian Cancer Cells by miR-1299/NEK2 Signaling Pathway
Paper: Circular RNA circTNPO3 Regulates Paclitaxel Resistance of Ovarian Cancer Cells by miR-1299/NEK2 Signaling Pathway. Bing Xia, et al. Mol Ther Nucleic Acids. 2020 Sep 4;21:780-791. PMC7419276
Text mining of the figure suggests these Homo sapiens genes: RPL41, IDO1, NEK2

Caption: Figure.
